A human gene variant entry

Variations
mutations; OmimVar: 621090

Networks
Spliceosome (nt06547)

Diseases
Neurodevelopmental disorder with seizures and joint laxity (H02997)

This variant is RNU5B mutation.
KEGG variant 26832v1, Homo sapiens
Type: Loss of function
Gene: RNU5B-1  RNA, U5B small nuclear 1

References
Jackson A et al. Analysis of R-loop forming regions identifies RNU2-2 and RNU5B-1 as neurodevelopmental disorder genes. Nat Genet 57:1362-1366 (2025) doi:10.1038/s41588-025-02209-y
